A KEGG ortholog group

## Pathways
  Autophagy - animal (map04140)
  Alzheimer disease (map05010)
  Amyotrophic lateral sclerosis (map05014)
  Huntington disease (map05016)
  Spinocerebellar ataxia (map05017)
  Pathways of neurodegeneration - multiple diseases (map05022)
  Shigellosis (map05131)
  Kaposi sarcoma-associated herpesvirus infection (map05167)

## Functional classification
  KEGG Orthology (KO) > Brite Hierarchies > Protein families: genetic information processing > Membrane trafficking
  KEGG Orthology (KO) > Brite Hierarchies > Protein families: genetic information processing > Mitochondrial biogenesis
  Membrane trafficking > Autophagy > Autophagosome formation proteins > PI3K complex
  Mitochondrial biogenesis > Mitochondrial quality control factors > Mitophagy factors > Autophagy-related proteins

Name of this ortholog: beclin 1-associated autophagy-related key regulator
KEGG ortholog K17889
Symbol: ATG14L, ATG14

## Genes in model organisms
  Homo sapiens (human): ATG14
  Mus musculus (house mouse): Atg14
  Drosophila melanogaster (fruit fly): Atg14
  Caenorhabditis elegans (nematode): epg-8
  Rattus norvegicus (rat): Atg14
  Danio rerio (zebrafish): atg14

## References
  Matsunaga K et al. Autophagy requires endoplasmic reticulum targeting of the PI3-kinase complex via Atg14L. J Cell Biol 190:511-21 (2010) doi:10.1083/jcb.200911141
  Baskaran S et al. Architecture and dynamics of the autophagic phosphatidylinositol 3-kinase complex. Elife 3:e05115 (2014) doi:10.7554/eLife.05115
